CSNK2A1 (Homo sapiens): relations recorded in Comparative Toxicogenomics Database
Pathway Commons computed the links between genes from records about chemicals. Many just mean that two genes share a chemical or a treatment in the cited papers.

CSNK2A1 changes the state of AKT1 [PMID 12149249, 15818404, 18669648, 20071362, 20166139, 20363803 and 31 more]; CASP3 [PMID 37156403]; MAP1LC3B [PMID 37156403].
CSNK2A1 controls expression of DNM1L [PMID 37156403]; FUNDC1 [PMID 37156403]; PGAM5 [PMID 37156403]; PINK1 [PMID 37156403]; PRKN [PMID 37156403]; SLBP [PMID 35929799].
CSNK2A1 has its expression controlled by CHRNA7 [PMID 35929799]; NOG [PMID 27188386]; PSME4 [PMID 32368861].
CSNK2A1 has its state changed by ABCB1 [PMID 15112361, 21798748]; CA1 [PMID 22317921, 23720494]; EGF [PMID 1502195, 22317921]; HSPA1B [PMID 16513158, 22317921]; IFNA1 [PMID 16005709, 22317921]; IFNA13 [PMID 16005709, 22317921]; IFNG [PMID 19306086, 22317921]; IL1A [PMID 1502195, 9278552, 22317921]; IL1B [PMID 1502195, 22317921]; IL6 [PMID 16513158, 20471814, 21333594, 22317921]; LEP [PMID 10965932, 22317921]; MCOLN1 [PMID 20864526, 22317921]; MIR182 [PMID 22045813, 22317921]; MIR183 [PMID 22045813, 22317921]; MIR96 [PMID 22045813, 22317921]; NBDY [PMID 22317921, 23720494]; NGB [PMID 19154338, 22317921]; OGA; PPCDC [PMID 22317921, 23720494]; PSEN1 [PMID 21239495, 22317921]; SLC11A2 [PMID 19306086, 22317921]; SLC22A1 [PMID 21798748, 24947867]; SLC30A1 [PMID 18615482, 22317921]; SLC30A2 [PMID 17065149, 17126599, 17349999, 19494234, 19496757, 22317921]; SLC30A3 [PMID 17349999, 22317921].
CSNK2A1 has its state changed by SLC30A5 [PMID 17234632, 22317921]; SLC30A8 [PMID 16984975, 22317921]; SLC39A1 [PMID 11301334, 12888280, 14525987, 15322118, 17126599, 22317921 and 1 more]; SLC39A4 [PMID 12801924, 14709598, 15322118, 17126599, 17202136, 22317921]; SLC39A6 [PMID 12839489, 17126599, 18272141, 22317921]; SLC39A8 [PMID 18390834, 22317921]; SLCO1A2 [PMID 21798748, 24947867]; SLCO1B1 [PMID 21798748, 24947867]; SLCO1B3 [PMID 21798748, 24947867]; SLCO2A1 [PMID 21798748, 24947867]; SLCO2B1 [PMID 21798748, 24947867]; SLCO5A1 [PMID 21798748, 24947867]; TNF [PMID 7532385, 16513158, 19306086, 22317921]; TRPM7 [PMID 22317921, 30770447]; TRPV5 [PMID 22317921, 23968883]; TRPV6 [PMID 21146870, 22317921].
CSNK2A1 is affected by 17beta-estradiol [PMID 16901965]; 2,2',4,4'-Tetrabromodiphenyl ether [PMID 31675489]; 2,4-dibromophenyl 2,4,6-tribromophenyl ether [PMID 31675489]; 3,3',4,4',5-pentachlorobiphenyl [PMID 21703328]; 3,3',5,5'-tetrabromobisphenol A [PMID 31675489]; 4,5,6,7-TETRABROMOBENZOTRIAZOLE [PMID 22317921]; 5-aza-2'-deoxycytidine [PMID 19027835]; AMP-PNP; Altertoxin II [PMID 32328700]; Arsenic [PMID 19945496]; Bisphenol B [PMID 34186270]; Copper [PMID 30911355]; Nicotine [PMID 35929799]; PCB138 [PMID 21703328]; Salinomycin [PMID 19682730]; Selenium [PMID 19244175]; Vitamin E [PMID 19244175]; Zinc deficiency [PMID 22317921]; acetylsalicylic acid [PMID 11906190]; aconitine [PMID 32234357]; acrolein [PMID 32699268]; aflatoxin B1 [PMID 27153756]; alpha-pinene [PMID 32699268]; alternariol [PMID 32328700]; aristolochic acid A [PMID 33212167].
CSNK2A1 is affected by arsenite(3-) [PMID 22959463]; benzo[a]pyrene [PMID 27901495]; benzo[e]pyrene [PMID 30157460]; bisphenol A [PMID 21786754, 30809271, 30816183, 30903817, 32145629, 34947998]; cadmium dichloride [PMID 25851441, 33129824]; capsaicin [PMID 20510015]; carbamazepine [PMID 24752500]; chelator [PMID 30911355]; copper(II) sulfate [PMID 19549813]; cyclosporin A [PMID 20106945, 25562108, 27989131]; decabromodiphenyl ether [PMID 31675489]; diclofenac [PMID 24752500]; dorsomorphin [PMID 27188386]; enzyme inhibitor [PMID 23301498]; ethyl methanesulfonate [PMID 23649840]; formaldehyde [PMID 23649840, 36534342]; geldanamycin [PMID 26705709]; guanosine 5'-[beta,gamma-imido]triphosphate; ionomycin [PMID 22317921]; ivermectin [PMID 32959892]; methapyrilene [PMID 30157460]; methyl methanesulfonate [PMID 23649840]; nickel sulfate [PMID 22714537]; ochratoxin A [PMID 30559759]; oligomycin [PMID 32368861].
CSNK2A1 is affected by ozone [PMID 32699268, 35430440]; potassium dichromate [PMID 11678601]; pyrithione [PMID 22317921]; quercetin [PMID 32328700]; quercitrin [PMID 25193878]; rotenone [PMID 32368861]; sodium arsenite [PMID 18572023, 29044176, 29361514]; staurosporine [PMID 36534342]; sulindac [PMID 11906190]; valproic acid [PMID 21427059, 23179753, 25979313, 26272509, 27188386, 29154799]; volatile organic compound [PMID 32699268].
CSNK2A1 is in a complex with CSNK2A2 [PMID 7768894, 11239457, 11574463, 12396231, 12591939, 14681455]; CSNK2B [PMID 7768894, 11239457, 11574463, 12396231, 12591939, 14681455 and 2 more]; SLC39A7.